KEGG pathway hsa05200 “Pathways in cancer”
24h-gene variation effect of combined bevacizumab/erlotinib in advanced non-squamous non-small cell lung cancer using exon array blood profiling. Florent Baty, et al. J Transl Med. 2017;15:66. PMC5372268, F4

KEGG pathway hsa05200 “Pathways in cancer”. Genes highlighted in red and green were up-regulated and down-regulated due to the 24h action of bevacizumab/erlotinib, respectively

Possible Homo sapiens genes, matched automatically to the figure's text: ACE, CRKL, RARA, KMO, PARN
